An enzyme

[Reaction]
- 2 ATP + N-acetyl-L-aspartate + 2 L-glutamate = 2 ADP + 2 phosphate + N-acetyl-L-aspartyl-L-glutamyl-L-glutamate

[Reactions in KEGG]
- ATP + N-Acetyl-L-aspartate + L-Glutamate <=> ADP + Orthophosphate + N-Acetylaspartylglutamate (R10678)
- ATP + N-Acetylaspartylglutamate + L-Glutamate <=> ADP + Orthophosphate + N-Acetylaspartylglutamylglutamate (R10693)
- 2 ATP + N-Acetyl-L-aspartate + 2 L-Glutamate <=> 2 ADP + 2 Orthophosphate + N-Acetylaspartylglutamylglutamate (R10679)

[Substrates]
- ATP; N-acetyl-L-aspartate; L-glutamate

[Products]
- ADP; phosphate; N-acetyl-L-aspartyl-L-glutamyl-L-glutamate

[Pathways]
- Alanine, aspartate and glutamate metabolism (map00250)
- Metabolic pathways (map01100)

This enzyme is N-acetylaspartylglutamylglutamate synthase.
EC 6.3.2.42
Class: Ligases > Forming carbon-nitrogen bonds > Acid-D-amino-acid ligases (peptide synthases)
Systematic name: N-acetyl-L-aspartate:L-glutamate ligase (ADP, N-acetyl-L-aspartyl-L-glutamyl-L-glutamate-forming)
Also called: N-acetylaspartylglutamylglutamate synthetase; NAAG(2) synthase; NAAG synthetase II; NAAGS-II; RIMKLA (gene name) (ambiguous)

[Comment]
- The enzyme, found in mammals, also has the activity of EC 6.3.2.41, N-acetylaspartylglutamate synthase.

[Orthologs]
- N-acetylaspartylglutamate/N-acetylaspartylglutamylglutamate synthase (RIMKLA, NAAGS-II, K18311): human RIMKLA

[History]
- EC 6.3.2.42 created 2014

[References]
- Lodder-Gadaczek J et al. N-acetylaspartylglutamate synthetase II synthesizes N-acetylaspartylglutamylglutamate. J Biol Chem 286:16693-706 (2011) PMID:21454531
